Text mining of the figure suggests these Homo sapiens genes: TSC2, TSC1, RHEB, RNF168
Text mining of the figure suggests these Mus musculus genes: Tsc2, Tsc1, Rheb, Rnf168

Caption: Illustration of mTOR signaling and tumor relationship. Mammalian target of rapamycin (mTORC1) expression is regulated by mTORC2 through Akt/TSC1/2/Rheb signaling pathway that leads to overactivation of mTORC1 and finally results in proliferation and metastasis and encourages tumor formation. In given figure, mutation in cell and extracellular growth signals activate mTORC1 that results in phosphorylation of RNF168 and ubiquitination of H2AFX and H2AX (histone). Overall, the pathway end ups with DNA damage that leads to tumor formation (tumorigenesis). Similarly, mTORC2 activates Akt signaling that promotes binding of Rheb to TSC1/2. It leads to ubiquitination of Rheb, and its activity is reduced. Finally, reduction in Rheb downregulation takes place that triggers mTORC1 activation and inhibits tumor growth. MMP-9 and B7-H1 is upregulated through the mTOR signaling pathway after activation of mTORC1 and results in cancer metastasis and invasion. Abbreviations: mTORC1: mammalian target of rapamycin complex 1; mTORC2: mammalian target of rapamycin complex 2; Akt: serine/threonine-protein kinase; TSC1/2: tuberous sclerosis 1and 2; Rheb: Ras homolog enriched in brain; H2AFX, MMP-9: matrix metalloproteinase–9.
Paper: Flavonoids Targeting the mTOR Signaling Cascades in Cancer: A Potential Crosstalk in Anti-Breast Cancer Therapy. Yaseen Hussain, et al. Oxid Med Cell Longev. 2022;2022:4831833. PMC9252758, F2
Pathway figure: Flavonoids Targeting the mTOR Signaling Cascades in Cancer: A Potential Crosstalk in Anti-Breast Cancer Therapy
